Reaction: 4 1,N6-etheno-NAD+ + 4 ALDH <-> Enzyme-ligand complex (SABIO-RK)
MetaNetX Reaction: MNXR172871